Relations of Homo sapiens CRLS1 in Comparative Toxicogenomics Database, through Pathway Commons
Gene-to-gene relations here were derived automatically, often by joining two papers through a shared chemical. They need not mean that one gene acts on the other.

CRLS1 is affected by 17beta-hydroxy-17-methylestra-4,9,11-trien-3-one [PMID 16751804]; 2-methylcholine [PMID 21179406]; CGP 52608 [PMID 28238834]; acrolein [PMID 32699268]; aflatoxin B1 [PMID 27153756]; alpha-pinene [PMID 32699268]; atrazine [PMID 22378314, 25929836]; benzo[a]pyrene [PMID 32234424]; cadmium atom [PMID 35301059]; calcitriol [PMID 16002434]; colforsin daropate hydrochloride [PMID 16751804]; cyclosporin A [PMID 20106945, 25562108]; dicrotophos [PMID 28302478]; doxorubicin [PMID 29803840]; ethyl methanesulfonate [PMID 23649840]; formaldehyde [PMID 23649840]; fulvestrant [PMID 31601247]; hydrogen peroxide [PMID 18951874]; lipopolysaccharide [PMID 20652826]; methyl methanesulfonate [PMID 23649840]; nickel sulfate [PMID 22714537]; ozone [PMID 32699268]; paracetamol [PMID 25704631, 33387578]; quercetin [PMID 21632981]; sodium arsenite [PMID 22714537].
CRLS1 is affected by temozolomide [PMID 31758290]; testosterone [PMID 33359661]; trichostatin A [PMID 26272509]; uranium atom [PMID 15672453]; urethane [PMID 28818685]; valproic acid [PMID 23179753, 29154799]; volatile organic compound [PMID 32699268]; zoledronic acid [PMID 20977926].
CRLS1 is in a complex with RORA.